Target: AMOTL1
Organism: Homo sapiens
Identifier: Q8IY63
Protein name: Angiomotin-like protein 1

Regulation collected from pathway and interaction resources:
- NF2 (Merlin) acts on AMOTL1 [HINT, REACH, Sparser; PMID 21481793, 24366813, 33961781, 26806348]
- HECW2 (E3 ubiquitin-protein ligase HECW2) activates AMOTL1 [SIGNOR; PMID 27498087]
- PRKAA1+PRKAA2+PRKAB1+PRKAB2+PRKAG1+PRKAG2+PRKAG3 complex activates AMOTL1 [SIGNOR; PMID 25373897]
- PRKAG2 (5'-AMP-activated protein kinase subunit gamma-2) acts on AMOTL1 [SIGNOR; PMID 25373897]
- Signalling regulators without a cited paper, each acts on AMOTL1: PRKAA1 [PhosphoSite]; PRKAA2 [iPTMnet]
- GATA2 (Endothelial transcription factor GATA-2) induces transcription of AMOTL1 [DoRothEA-A, HOCOMOCO, ORegAnno, PAZAR, ReMap, DoRothEA confidence A; PMID 22951020]
- hsa-miR-124-3p targets the mRNA of AMOTL1 [miRTarBase; PMID 25218344]
- Phosphorylation at Ser793 by PRKAG2 [PhosphoSite, SIGNOR; PMID 25373897]; PRKAG1 [PhosphoSite, SIGNOR; PMID 25373897]; PRKAG3 [PhosphoSite, SIGNOR; PMID 25373897]; PRKAA1 [PhosphoSite, SIGNOR; PMID 25373897]; PRKAB1 [PhosphoSite, SIGNOR; PMID 25373897]; PRKAB2 [PhosphoSite, SIGNOR; PMID 25373897]; PRKAA2 [PhosphoSite, SIGNOR; PMID 25373897]

Intercellular roles and location: intracellular, tight junction